Organism: Homo sapiens

Steps (the source gives no order; links and order are inferred where one step's product is used by another), forming a cycle whose starting point here is arbitrary:

Step 1: Transport
Reaction: ERBB3 [cytoplasm] => ERBB3
Negative regulators: monensin
Next: step 2

Step 2: Complex assembly
Reaction: ERBB3 + neuregulin [extracellular region] => neuregulin/ErbB3
Where:
  neuregulin = any of NRG3, NRG2, NRG1
  neuregulin/ErbB3 = complex of ERBB3, neuregulin
Next: step 3

Step 3
Reaction: neuregulin/ErbB3 => neuregulin/ErbB3 [cytoplasm]
Next: step 4

Step 4: Complex assembly
Reaction: neuregulin/ErbB3 [cytoplasm] => ERBB3 [cytoplasm] + neuregulin
Next: step 1

Members (6): ERBB3, NRG1, NRG2, NRG3, RNF41, UBE2D1

Pathway: neuroregulin receptor degredation protein-1 controls erbb3 receptor recycling
BioCarta (as imported by the Pathway Interaction Database) erbb3pathway

Outcomes:
- protein ubiquitination: positive regulators: Nrdp1/Ubch5
- degradation: negative regulators: chloroquine